MNXR131386: reaction in the MetaNetX namespace

Reaction: L-Tryptophan methylamide (MNXM164874) + AMP (MNXM728294) = [2-(3-Indolyl)-1(S)-(methylcarbamoyl)ethyl]phosphoramidic acid 5'-adenosyl ester (MNXM166725) + H2O (WATER)
Not balanced or not checked.
Compounds:
- L-Tryptophan methylamide (MNXM164874; sabiorkM:27809)
- AMP (MNXM728294; chebi:456215), C10H12N5O7P, charge -2, SMILES NC1=NC=NC2=C1N=CN2[C@@H]1O[C@H](COP(=O)([O-])[O-])[C@@H](O)[C@H]1O
- [2-(3-Indolyl)-1(S)-(methylcarbamoyl)ethyl]phosphoramidic acid 5'-adenosyl ester (MNXM166725; sabiorkM:27810)
- H2O (WATER; mnx:WATER), H2O, charge 0, SMILES [H]O[H]
EC numbers: 3

The same reaction in each source database:
- SABIO-RK 12581: H2O + [2-(3-Indolyl)-1(S)-(methylcarbamoyl)ethyl]phosphoramidic acid 5'-adenosyl ester = AMP + L-Tryptophan methylamide
